Organism: Homo sapiens
Source: miRTarBase
Content: experimentally tested microRNA to target interactions; genes are those of the organism named

Weak evidence from HITS-CLIP, PMID 19536157 (1):
- PYGO1 (pygopus family PHD finger 1)

Weak evidence from HITS-CLIP, PMID 23313552 (6):
FOLR1, PGPEP1, RFWD3, RPP25, SSR2, ZNF707

Weak evidence from HITS-CLIP, PMID 23824327 (10):
EMP2, HSPD1, IKZF2, METTL16, POFUT4, RBMXL1, RGS5, S100A7A, SRRM4, WASF2

Weak evidence from HITS-CLIP, PMID 27418678 (7):
ANO8, ARGFX, ATP5PB, PPM1K, PTPN14, ZNF277, ZNF502

Weak evidence from PAR-CLIP, HITS-CLIP, PMID 21572407 (1):
USP48

Weak evidence from PAR-CLIP, PMID 20371350 (6):
AKR7A2, IMPG1, MATCAP2, RPS16, TTLL12, ZNF256

Weak evidence from PAR-CLIP, PMID 21572407 (2):
CBX1, MESD

Weak evidence from PAR-CLIP, PMID 22012620 (9):
BRI3BP, EPB41L1, HTR7, P2RX7, P2RY1, PLEKHG2, RORA, TXLNG, VPS4A

Weak evidence from PAR-CLIP, PMID 22100165 (3):
- ABCG2 (ATP binding cassette subfamily G member 2 (JR blood group))
- NDRG1 (N-myc downstream regulated 1)
- CLCN6 (Cl-/H+ antiporter 6)

Weak evidence from PAR-CLIP, PMID 23446348 (8):
- ALG1 (ALG1 chitobiosyldiphosphodolichol beta-mannosyltransferase)
- ATXN1 (ataxin 1)
- H3C6 (H3 clustered histone 6)
- PER1 (period circadian regulator 1)
- PRDX3 (peroxiredoxin 3)
- RBM4B (RNA binding motif protein 4B)
- TIMELESS (timeless circadian regulator)
- TOR1B (torsin family 1 member B)

Weak evidence from PAR-CLIP, PMID 23592263 (9):
- C8orf58 (chromosome 8 open reading frame 58)
- CALM2 (calmodulin 2)
- DNAJB9 (DnaJ heat shock protein family (Hsp40) member B9)
- TAOK1 (TAO kinase 1)
- TCIM (transcriptional and immune response regulator)
- TOMM20 (translocase of outer mitochondrial membrane 20)
- TPM4 (tropomyosin 4)
- ZBTB35 (zinc finger and BTB domain containing 35)
- ZNF507 (zinc finger protein 507)

Weak evidence from PAR-CLIP, PMID 24398324 (2):
- CTC1 (CST telomere replication complex component 1)
- MAT2A (methionine adenosyltransferase 2A)

Weak evidence from PAR-CLIP, PMID 26701625 (5):
- AGAP1 (ArfGAP with GTPase domain, ankyrin repeat and PH domain 1)
- AURKA (aurora kinase A)
- C1RL (complement C1r subcomponent like)
- MAOB (monoamine oxidase B)
- TMX2 (thioredoxin related transmembrane protein 2)

Weak evidence from PAR-CLIP, PMID 27292025 (4):
CAPZA1, FOXA2, SLC10A3, TAPBP

microRNA: hsa-miR-3167
